Reaction: ATP + 1-Phosphatidyl-1D-myo-inositol 4-phosphate <-> ADP + 1-Phosphatidyl-1D-myo-inositol 3,4-bisphosphate (SABIO-RK)

Homo sapiens: phosphatidylinositol-4-phosphate 3-kinase (EC 2.7.1.154), PIK3C2A (O00443). Source: Cloning of a human phosphoinositide 3-kinase with a C2 domain that displays reduced sensitivity to the inhibitor wortmannin (PMID 9337861).
  - 1-Phosphatidyl-1D-myo-inositol 4-phosphate + ATP => ADP + 1-Phosphatidyl-1D-myo-inositol 3,4-bisphosphate; tissue U937 cell; cofactor Mg2+; recombinant; pH 7.5, 30 °C; concentration(Phosphatidylserine) 2 mg/ml, concentration(Mg2+) 0.004 M, concentration(ATP) 4e-05 M, Km(1-Phosphatidyl-1D-myo-inositol 3,4-bisphosphate) 2.5e-05 M, concentration(1-Phosphatidyl-1D-myo-inositol 3,4-bisphosphate) 0 to 0.0002 M, Vmax 4e-09 mol s^-1 g^-1
  - 1-Phosphatidyl-1D-myo-inositol 4-phosphate + ATP => ADP + 1-Phosphatidyl-1D-myo-inositol 3,4-bisphosphate; tissue U937 cell; cofactor Mg2+; recombinant; pH 7.5, 30 °C; Km(ATP) 5.4e-05 M, Vmax 1.467e-08 mol s^-1 g^-1, concentration(Phosphatidylserine) 2 mg/ml, concentration(1-Phosphatidyl-1D-myo-inositol 3,4-bisphosphate) 0.0002 M